mmu-miR-582-5p
Mus musculus, miRTarBase

Content: experimentally tested microRNA to target interactions; genes are those of the organism named

Repressed targets with strong evidence (1):
- Creb1 (cAMP responsive element binding protein 1): Luciferase reporter assay, qRT-PCR (site UAAAGUGCUUUUCUUACUGUAAU); PMID 36301033

Weak evidence from HITS-CLIP, PMID 19536157 (1):
- Ermap (erythroblast membrane-associated protein)

Weak evidence from HITS-CLIP, PMID 21258322 (4):
- Pycr1 (pyrroline-5-carboxylate reductase 1)
- Spryd3 (SPRY domain containing 3)
- Champ1 (chromosome alignment maintaining phosphoprotein 1)
- Bbs1 (Bardet-Biedl syndrome 1)

Weak evidence from HITS-CLIP, PMID 23142080 (8):
- Arb2a (ARB2 cotranscriptional regulator A)
- Atrn (attractin)
- Kcnc2 (potassium voltage gated channel, Shaw-related subfamily, member 2)
- Ccdc88a (coiled coil domain containing 88A)
- Tnfrsf9 (tumor necrosis factor receptor superfamily, member 9)
- Dmrta2 (doublesex and mab-3 related transcription factor like family A2)
- Tns3 (tensin 3)
- Ehmt1 (euchromatic histone methyltransferase 1)

Weak evidence from HITS-CLIP, PMID 25083871 (10):
Akirin2 Camsap2 Clca3a2 Mbd4 Nkx2-3 Rock2 Sertad2 Sgpp1 Slc11a2 Xpo7
